L-lysine biosynthesis via DAP pathway in Xanthomonas campestris pv. campestris (strain 8004)

Class: Amino-acid biosynthesis

Sub-pathway: (S)-tetrahydrodipicolinate from L-aspartate
Step 4 of 4: 4-hydroxy-tetrahydrodipicolinate reductase, gene dapB (XC_2349), UniProt Q4UU71, EC 1.17.1.8
  (S)-2,3,4,5-tetrahydrodipicolinate + NAD(+) + H2O = (2S,4S)-4-hydroxy-2,3,4,5-tetrahydrodipicolinate + NADH + H(+) [RHEA:35323]
  (S)-2,3,4,5-tetrahydrodipicolinate + NADP(+) + H2O = (2S,4S)-4-hydroxy-2,3,4,5-tetrahydrodipicolinate + NADPH + H(+) [RHEA:35331]
  Location: Cytoplasm
  Evidence for the pathway: by sequence model

Sub-pathway: LL-2,6-diaminopimelate from (S)-tetrahydrodipicolinate (succinylase route)
Step 3 of 3: Succinyl-diaminopimelate desuccinylase, gene dapE (XC_2851), UniProt Q4USS4, EC 3.5.1.18
  N-succinyl-(2S,6S)-2,6-diaminopimelate + H2O = (2S,6S)-2,6-diaminopimelate + succinate [RHEA:22608]
  Cofactors: Zn(2+), Co(2+)
  Function: Catalyzes the hydrolysis of N-succinyl-L,L-diaminopimelic acid (SDAP), forming succinate and LL-2,6-diaminopimelate (DAP), an intermediate involved in the bacterial biosynthesis of lysine and meso-diaminopimelic acid, an essential component of bacterial cell walls.
  Evidence for the pathway: by sequence model

Sub-pathway: DL-2,6-diaminopimelate from LL-2,6-diaminopimelate
Step 1 of 1: Diaminopimelate epimerase, gene dapF (XC_0662), UniProt Q4UYY2, EC 5.1.1.7
  (2S,6S)-2,6-diaminopimelate = meso-2,6-diaminopimelate [RHEA:15393]
  Location: Cytoplasm
  Function: Catalyzes the stereoinversion of LL-2,6-diaminopimelate (L,L-DAP) to meso-diaminopimelate (meso-DAP), a precursor of L-lysine and an essential component of the bacterial peptidoglycan.
  Evidence for the pathway: by sequence model
